MNXR192262: 4,4'-diapophytoene:FAD oxidoreductase

Reaction: FADH2 + 2 H(+) + all-trans-4,4'-diapophytofluene = FAD + 15-cis-4,4'-diapophytoene
Mass and charge balanced.
Compounds:
- FADH2 (MNXM1105762; chebi:58307), C27H33N9O15P2, charge -2, SMILES CC1=CC2=C(C=C1C)N(C[C@H](O)[C@H](O)[C@H](O)COP(=O)([O-])OP(=O)([O-])OC[C@H]1O[C@@H](N3C=NC4=C3N=CN=C4N)[C@H](O)[C@@H]1O)C1=C(N2)C(=O)NC(=O)N1
- H(+) (MNXM1; mnx:PROTON), H, charge 1, SMILES [H+]
- all-trans-4,4'-diapophytofluene (MNXM733168; chebi:62740), C30H46, charge 0, SMILES CC(C)=CCC/C(C)=C/C=C/C(C)=C/C=C/C=C(\C)CC/C=C(\C)CCC=C(C)C
- FAD (MNXM1364149; chebi:57692), C27H33N9O15P2, charge 0, SMILES CC1=CC2=C(C=C1C)N(C[C@H](O)[C@H](O)[C@H](O)COP(=O)(O)OP(=O)(O)OC[C@H]1O[C@@H](N3C=NC4=C3N=CN=C4N)[C@H](O)[C@@H]1O)C1=NC(=O)NC(=O)C1=N2
- 15-cis-4,4'-diapophytoene (MNXM728147; chebi:62738), C30H48, charge 0, SMILES CC(C)=CCC/C(C)=C/CC/C(C)=C/C=C\C=C(/C)CC/C=C(\C)CCC=C(C)C
EC numbers: 1.3.8.2 (4,4'-diapophytoene desaturase (4,4'-diapolycopene-forming))

The same reaction in each source database:
- KEGG R09719 (4,4'-diapophytoene:FAD oxidoreductase): 4,4'-Diapophytoene + FAD <=> 4,4'-Diapophytofluene + FADH2
- MetaCyc RXN-9303 (15-cis-4,4'-diapophytoene:FAD oxidoreductase; 4,4'-diapophytoene:FAD oxidoreductase; CrtN): 15-cis-4,4'-diapophytoene + FAD + H+ => all-trans-4,4'-diapophytofluene + FADH2
- Rhea 31395: 15-cis-4,4'-diapophytoene + FAD + H(+) = all-trans-4,4'-diapophytofluene + FADH2
- ModelSEED rxn16565 (4,4'-diapophytoene:FAD oxidoreductase; 15-cis-4,4'-diapophytoene:FAD oxidoreductase; 4,4'-diapophytoene desaturase; CrtN; R09719; dehydrosqualene desaturase): FAD + Dehydrosqualene = FADH2 + 4,4'-Diapophytofluene
